Conserved Herpesvirus Kinases Target the DNA Damage Response Pathway and TIP60 Histone Acetyltransferase to Promote Virus Replication
Conserved Herpesvirus Kinases Target the DNA Damage Response Pathway and TIP60 Histone Acetyltransferase to Promote Virus Replication. Renfeng Li, et al. Cell Host Microbe. ;10(4):390-400. PMC3253558, F7

The contribution of TIP60 activation by the conserved herpesvirus kinases to lytic replication as illustrated mechanistically for EBV-infected cells. TXN, transcription; P, phosphorylation; Ac, acetylation; TF, transcription factor; Pol II, RNA polymerase II; OriLyt, lytic replication origin.
